flavonol-3-O-glycoside xylosyltransferase
EC 2.4.2.35
Class: Transferases > Glycosyltransferases > Pentosyltransferases
Systematic name: UDP-alpha-D-xylose:flavonol-3-O-glycoside 2''-O-beta-D-xylosyltransferase
Also called: UDP-D-xylose:flavonol-3-O-glycoside 2''-O-beta-D-xylosyltransferase

[Reaction]
UDP-alpha-D-xylose + a flavonol 3-O-glycoside = UDP + a flavonol 3-[beta-D-xylosyl-(1->2)-beta-D-glycoside]

[Reactions in KEGG]
UDP-D-xylose + Flavonol 3-O-D-glycoside <=> UDP + Flavonol 3-O-D-xylosylglycoside (R03268)
Rutin + UDP-D-xylose <=> Quercetin 3-(2G-xylosylrutinoside) + UDP (R06811)
Isoquercitrin + UDP-D-xylose <=> Quercetin 3-O-[beta-D-xylosyl-(1->2)-beta-D-glucoside] + UDP (R06814)

[Substrates]
UDP-alpha-D-xylose; flavonol 3-O-glycoside

[Products]
UDP; flavonol 3-[beta-D-xylosyl-(1->2)-beta-D-glycoside]

[Pathways]
Flavone and flavonol biosynthesis (map00944)

[Comment]
Flavonol 3-O-glucoside, flavonol 3-O-galactoside and, more slowly, rutin, can act as acceptors.

[History]
EC 2.4.2.35 created 1986, modified 2014

[References]
Kleinehollenhorst G et al. Formation of flavonol 3-O-diglycosides and flavonol 3-O-triglycosides by enzyme extracts from anthers of Tulipa cv apeldoorn - characterization and activity of 3 different O-glycosyltransferases during anther development. Z Natursforsch C: Biosci 37:587-599 (1982)
